Text mining of the figure suggests these Drosophila melanogaster genes: Cht9, te, Pgi, de, cg, Coa, nst, mmy, kkv

Caption: Chitin synthesis pathway derived from Drosophila melanogaster (KEGG: dme00520) showing genes are conserved across insects and copepods. The gene name provided by KEGG is on top followed by the gene name for sea lice (taken from microarray annotation) and the abbreviated gene name on bottom with the corresponding e-value derived from a BLASTx search using the D. melanogaster sequence against the TSA database (NCBI) limited to L. salmonis sequences. Those sequences highlighted in red were differentially expressed in at least one condition. (For interpretation of the references to colour in this figure legend, the reader is referred to the Web version of this article.)
Paper: High level efficacy of lufenuron against sea lice (Lepeophtheirus salmonis) linked to rapid impact on moulting processes. Jordan D. Poley, et al. Int J Parasitol Drugs Drug Resist. 2018 Aug;8(2):174-188. PMC6039351, F4
Pathway figure: Chitin synthesis pathway derived from Drosophila melanogaster (KEGG: dme00520) showing genes are conserved across insects and copepods
